Pathway figure: An integrative model of the roles of mitochondrial metabolism in liver cancer stem cells
Paper: Roles of Mitochondria in Liver Cancer Stem Cells. Ching-Wen Chang, et al. Differentiation. ;107:35-41. PMC6612304, F1
Possible Homo sapiens genes, matched automatically to the figure's text: BCL2, HK2, TP53, NANOG, SOX2, GAPDH, MYC, AN, CD44
Possible Mus musculus genes, matched automatically to the figure's text: Bcl2, Hk2, Nanog, Sox2, Gapdh, pk, ac, Myc, Cd44

Caption: This illustration encompasses five key features of mitochondrial dysfunction needed for the maintenance of liver CSCs. In particular, Liver CSCs may preferentially (1) rely on glycolytic pathways to increase ATP production for biosynthesis; (2) reduce ROS levels to acquire a quiescent state in response to drug resistance; (3) decrease mitochondrial biogenesis through increased expression of acetylated PGC-1α to reduce mitochondrial respiration; (4) enhance mitophagy to block p53 mitochondrial translocation, which may bind to the NANOG promoter to inhibit the expression of NANOG, resulting in reduced stemness and self-renewal ability of liver CSCs; (5) acquire the ability for evading mitochondria-mediated death pathway by overexpressing BCL-2 family proteins thereby resistance to anticancer treatments. Inner circle: a dysfunctional CSC mitochondrium. Middle circle: five features of mitochondrial dysfunction. Outer circle: molecular signaling pathways of mitochondria, including mitochondrial metabolism, oxidative stress, mitochondrial biogenesis, mitochondrial mitophagy, and cell death, in the context of functional regulations of liver CSCs. Abbreviation: CSC: cancer stem cell; Cyt C: Cytochrome C; ROS: Reactive Oxygen Species; HK2: Hexokinase 2; PGI: Phosphoglucoisomerase; PFK: Phosphofructokinase; PK: Pyruvate kinase.
